Automatic matches of the figure's words to Homo sapiens gene names (unchecked): AR, AURKA, TP53, RB1, EZH2, SOX2, FOXC2, NGF, ZEB1, ARSI
Automatic matches of the figure's words to Mus musculus gene names (unchecked): Ar, Aurka, Rb1, Ezh2, Sox2, Foxc2, Ngf, Zeb1, Arsi

Caption: a The de-differentiation/lineage plasticity of androgen receptor (AR)-positive to AR-negative disease is likely dependent on the extent of AR inhibition (duration and/or type of inhibitors) and the existence of genetic and epigenetic adaption mechanisms (e.g., SOX2, TP53, RB1, N-MYC, EZH2), while resistance to androgen deprivation therapy (ADT) alone typically involves adaptation mechanisms in the AR pathway. b Prostate cancer growth and survival are dependent on testosterone (T). Testosterone converts locally to dihydrotestosterone (DHT), which binds and activates the AR and causes translocation to the nucleus. Here, AR promotes the transcription of cell cycle genes that promote cancer cell proliferation. ADT initially leads to the regression of the tumor but cancer cells often become resistant, referred to as castration-resistant prostate cancer (CRPC). At this stage, cancer cells adapt to the lower availability of DHT by acquiring gain of function mutations and amplifications on the AR gene. Upon exposure to ARSi (e.g., enzalutamide, abiraterone), prostate cancer cells may more likely undergo de-differentiation into AR-negative prostate cancer, which is associated with extensive rewiring of transcription and chromatin structure. c Scheme of different signaling pathways that can lead to AR epigenetic silencing and protein loss in prostate cancer cells. AR-independent prostate cancer cells can re-express AR protein through exogenous stimuli (in green) that block AR repression. Once re-activated, AR can re-sensitize those cells to ARSi. Aza azacitidine, NGF nerve growth factor, TSA Trichostatin A.
Paper: Loss and revival of androgen receptor signaling in advanced prostate cancer. Nicolò Formaggio, et al. Oncogene. 2021;40(7):1205-1216. PMC7892335, F1
Pathway figure: Loss and revival of androgen receptor signaling in advanced prostate cancer
